ANTXR1 (anthrax toxin receptor 1)
Signalling relations curated in SPIKE. Organism: Homo sapiens.

- Interacts with: BCL2L1 (IP) [PMID 16189514]; BRCA1 (IP) [PMID 16713569]; LRP6 (Y2H) [PMID 17145710]